Hdc
Organism: Mus musculus
Protein name: Histidine decarboxylase

Receptors in cell-cell communication lists:
1. Hrh1 (Histamine H1 receptor): listed by LIANA mouse consensus, NicheNet v1, OmniPath ligrecextra; stimulation; PMID 32196115, 1768863
2. Hrh2 (Histamine H2 receptor): listed by LIANA mouse consensus, NicheNet v1, OmniPath ligrecextra; stimulation; PMID 32196115, 1768863
3. Hrh3 (Histamine H3 receptor): listed by LIANA mouse consensus, NicheNet v1, OmniPath ligrecextra; stimulation; PMID 32196115, 1768863
4. Hrh4 (Histamine H4 receptor): listed by LIANA mouse consensus, NicheNet v1, OmniPath ligrecextra; stimulation; PMID 32196115, 1768863